CXADR: pathway-derived functional interactions
Reactome functional interaction network. Organism: Homo sapiens.

- CXADR is acted on by [expression control] EP300.
- CXADR is functionally linked, without direction, to [same complex, shared input] JAML.